One subsystem of iAM_Pv461, a genome-scale metabolic model of Plasmodium vivax Sal-1: 1 reaction and 5 genes.
The model file names no subsystems; reactions are grouped by the subsystem or pathway that their identifiers have in BiGG, VMH, KEGG or MetaCyc, so a group may be only a fragment of its pathway.

reaction | equation | compartment | EC | gene rule | PMID
Hydrogen peroxide reductase (thioredoxin) | Hydrogen peroxide + Reduced thioredoxin <=> 2 H2O + Oxidized thioredoxin | cytosol | 1.11.1.15, 1.11.1.16 | (PVX_084630 and ((PVX_093630 or PVX_118545 or PVX_123435) and PVX_117605)) or PVX_117605 or (PVX_093630 or PVX_118545 or PVX_123435) | -

Subsystem: Cofactor and Prosthetic Group Metabolism